KLRK1: pathway-derived functional interactions
Reactome functional interaction network. Organism: Homo sapiens.

- KLRK1 acts on [catalysis] BTK, GRAP2, GRB2, LAT, LCP2, PLCG1, PLCG2, SHC1, SOS1, VAV2, VAV3.
- KLRK1 is acted on by [catalysis, same complex, shared input] FYN, LCK.
- KLRK1 is functionally linked, without direction, to [same complex, shared input] MICA, MICB, PIK3CA, PIK3CB, PIK3R1, PIK3R2, RAET1E, SYK, TYROBP, ULBP1, ULBP3.
- KLRK1 is functionally linked, without direction, to [same complex] HCST.